ZNF197 (zinc finger protein 197)
Homo sapiens, CollecTRI2

Regulator class: DNA-binding transcription factor
Content: signed links from curated resources and from text mining of abstracts (ExTRI2); counts in brackets are statements of an increase or a decrease

Repressed targets (2):
- HIF1A (hypoxia inducible factor 1 subunit alpha): ExTRI2 (0 up, 2 down); PMID 12682018
- VEGFA (vascular endothelial growth factor A): ExTRI2; PMID 12682018
